eumelanin biosynthesis

Source: MetaCyc pathway diagram

Identifier: PWY-6498

Processes:
1. H+ + L-dopachrome => CO2 + 5,6-dihydroxyindole
2. A(H2) + 5,6-dihydroxyindole + O2 => indole-5,6-quinone + A + 2 H2O
   catalysed by: tyrosinase
3. L-dopachrome => 5,6-dihydroxyindole-2-carboxylate
   catalysed by: L-dopachrome tautomerase
4. O2 + 5,6-dihydroxyindole-2-carboxylate + A(H2) => A + 2 H2O + indole-5,6-quinone-2-carboxylate
   catalysed by: 5,6-dihydroxyindole-2-carboxylate monooxygenase (inhibited by 2-phenylthiourea, tyr); tyrosinase
5. 5,6-dihydroxyindole + 5,6-dihydroxyindole-2-carboxylate + indole-5,6-quinone-2-carboxylate + indole-5,6-quinone => melanochrome
6. melanochrome => eumelanin
